Reaction: CMP + Phosphatidylglycerophosphate (ditetradecanoyl, n-C14:0) = sn-glycerol 3-phosphate + CDP-1,2-ditetradecanoylglycerol
Not balanced or not checked.
Compounds:
- CMP (MNXM1103302; chebi:60377), C9H12N3O8P, charge -2, SMILES NC1=NC(=O)N([C@@H]2O[C@H](COP(=O)([O-])[O-])[C@@H](O)[C@H]2O)C=C1
- Phosphatidylglycerophosphate (ditetradecanoyl, n-C14:0) (MNXM5272; biggM:pgp140), C34H66O13P2, charge -2, SMILES CCCCCCCCCCCCCC(=O)OCC(COP(=O)([O-])OCC(O)COP(=O)([O-])O)OC(=O)CCCCCCCCCCCCC
- sn-glycerol 3-phosphate (MNXM66; chebi:57597), C3H7O6P, charge -2, SMILES O=P([O-])([O-])OC[C@H](O)CO
- CDP-1,2-ditetradecanoylglycerol (MNXM736330; seedM:cpd15423)

The same reaction in each source database:
- ModelSEED: Glycerol-3-phosphate + CDP-1,2-ditetradecanoylglycerol = CMP + Phosphatidylglycerophosphate ditetradecanoyl

Names: Phosphatidylglycerol synthase (n-C14:0); PGSA140; CDP-diacylglycerol--glycerol-3-phosphate 1-phosphatidyltransferase
EC numbers: 2.7.8.5 (CDP-diacylglycerol--glycerol-3-phosphate 1-phosphatidyltransferase)
Source identifiers: ModelSEED rxn09109
MetaNetX MNXR135938
